Acetylcysteine (part 5 of 9)
Mus musculus, Comparative Toxicogenomics Database, MeSH D000111

- Acetylcysteine inhibits the reaction [sodium arsenite promotes the reaction [Tetrachlorodibenzodioxin results in increased activity of NQO1 protein]] (PMID 16274885)
- Acetylcysteine inhibits the reaction [sodium arsenite results in increased activity of NQO1 protein] (PMID 16274885)
- Acetylcysteine inhibits the reaction [sodium arsenite results in increased expression of NQO1 mRNA] (PMID 16274885)
- Acetylcysteine promotes the reaction [Benzo(a)pyrene results in increased expression of NQO1 protein] (PMID 21569840)
- Acetylcysteine inhibits the reaction [Tobacco Smoke Pollution results in increased expression of NTHL1 mRNA] (PMID 16137721)
- Acetylcysteine inhibits the reaction [Acetaminophen results in increased phosphorylation of and results in increased activity of NTRK1 protein] (PMID 23472850)
- Acetylcysteine inhibits the reaction [Buthionine Sulfoximine results in increased phosphorylation of and results in increased activity of NTRK1 protein] (PMID 23472850)
- Acetylcysteine inhibits the reaction [Streptozocin results in decreased phosphorylation of NTRK2 protein] (PMID 28499986)
- Acetylcysteine inhibits the reaction [3,4,5,3',4'-pentachlorobiphenyl results in decreased expression of OCLN mRNA] (PMID 37598416)
- Acetylcysteine inhibits the reaction [3,4,5,3',4'-pentachlorobiphenyl results in decreased expression of OCLN protein] (PMID 37598416)
- Acetylcysteine inhibits the reaction [bisphenol A results in decreased expression of OCLN mRNA] (PMID 33485121)
- Acetylcysteine inhibits the reaction [sodium arsenite results in increased expression of OLR1 protein] (PMID 24145059)
- Acetylcysteine inhibits the reaction [mono-(2-ethylhexyl)phthalate results in increased expression of PARK protein] (PMID 37692514)
- Acetylcysteine inhibits the reaction [tricalcium phosphate results in increased expression of PARK protein] (PMID 37678662)
- Acetylcysteine inhibits the reaction [1,3-dichloro-2-propanol results in increased cleavage of PARP1 protein] (PMID 29248572)
- Acetylcysteine inhibits the reaction [Arsenic Trioxide results in increased activity of PARP1 protein] (PMID 24157283)
- Acetylcysteine inhibits the reaction [Arsenic Trioxide results in increased cleavage of PARP1 protein] (PMID 21565247)
- Acetylcysteine inhibits the reaction [[Cadmium Chloride results in increased abundance of Cadmium] which results in increased cleavage of PARP1 protein] (PMID 30796935)
- Acetylcysteine inhibits the reaction [Cadmium Chloride results in increased cleavage of PARP1 protein] (PMID 31676320)
- Acetylcysteine inhibits the reaction [Cadmium results in increased cleavage of PARP1 protein] (PMID 29111403, 31521246, 32058163)
- Acetylcysteine inhibits the reaction [cadmium sulfate results in increased cleavage of PARP1 protein] (PMID 14687664)
- Acetylcysteine inhibits the reaction [Diethylhexyl Phthalate results in increased cleavage of PARP1 protein] (PMID 31408635)
- Acetylcysteine inhibits the reaction [[Mercuric Chloride co-treated with prolinedithiocarbamate] results in increased degradation of PARP1 protein] (PMID 22909951)
- Acetylcysteine inhibits the reaction [methylmercuric chloride results in decreased expression of PARP1 protein] (PMID 31330229)
- Acetylcysteine inhibits the reaction [Zinc Oxide analog results in increased cleavage of PARP1 protein] (PMID 24614525)
- Acetylcysteine inhibits the reaction [bisphenol A results in decreased activity of PCNA protein] (PMID 33485121)
- Acetylcysteine inhibits the reaction [[Vehicle Emissions results in increased abundance of Particulate Matter] which results in increased expression of PCNA protein] (PMID 31551408)
- Acetylcysteine inhibits the reaction [[tungsten carbide analog co-treated with Cobalt analog] results in decreased expression of PDCD4 protein] (PMID 23758151)
- Acetylcysteine inhibits the reaction [sodium arsenite results in increased expression of PDGFRB mRNA] (PMID 21134390)
- Acetylcysteine inhibits the reaction [mono-(2-ethylhexyl)phthalate results in increased secretion of PGR protein] (PMID 30648648)
- Acetylcysteine inhibits the reaction [[Aluminum Chloride results in increased abundance of Aluminum] which results in increased expression of PINK1 mRNA] (PMID 34547296)
- Acetylcysteine inhibits the reaction [Cadmium results in increased expression of PINK1] (PMID 25464205)
- Acetylcysteine inhibits the reaction [mono-(2-ethylhexyl)phthalate results in increased expression of PINK1 protein] (PMID 37692514)
- Acetylcysteine inhibits the reaction [tricalcium phosphate results in increased expression of PINK1 protein] (PMID 37678662)
- Acetylcysteine inhibits the reaction [quinone results in increased degradation of PKM protein] (PMID 25437431)
- Acetylcysteine inhibits the reaction [Paraquat results in decreased methylation of POLR1C mRNA] (PMID 34425375)
- Acetylcysteine inhibits the reaction [[Carbon Monoxide results in increased abundance of Reactive Oxygen Species] which results in increased sumoylation of PPARG protein] (PMID 22046279)
- Acetylcysteine inhibits the reaction [bisphenol A results in decreased expression of PPARGC1A protein] (PMID 39260547)
- Acetylcysteine inhibits the reaction [Hydrogen Peroxide results in decreased expression of PPP5C protein] (PMID 19038359)
- Acetylcysteine inhibits the reaction [PRKAA2 protein affects the reaction [[Air Pollutants results in increased abundance of Particulate Matter] which results in decreased expression of PRDX5 protein]] (PMID 29753072)
- Acetylcysteine inhibits the reaction [bisphenol A results in decreased phosphorylation of PRKAA1 protein] (PMID 39260547)
- Acetylcysteine inhibits the reaction [bisphenol A results in decreased phosphorylation of PRKAA2 protein] (PMID 39260547)
- Acetylcysteine inhibits the reaction [PRKAA2 protein affects the reaction [[Air Pollutants results in increased abundance of Particulate Matter] which results in increased expression of TNF protein]] (PMID 29753072)
- Acetylcysteine inhibits the reaction [[PRKAA2 protein affects the susceptibility to [Air Pollutants results in increased abundance of Particulate Matter]] which results in increased phosphorylation of RELA protein] (PMID 29753072)
- Acetylcysteine inhibits the reaction [3-Pyridinecarboxylic acid, 1,4-dihydro-2,6-dimethyl-5-nitro-4-(2-(trifluoromethyl)phenyl)-, Methyl ester results in increased cleavage of and results in increased phosphorylation of PRKCD protein] (PMID 37308051)
- Acetylcysteine inhibits the reaction [[Aluminum Chloride results in increased abundance of Aluminum] which results in increased expression of PRKN mRNA] (PMID 34547296)
- Acetylcysteine inhibits the reaction [Cadmium results in increased expression of PRKN] (PMID 25464205)
- Acetylcysteine inhibits the reaction [Carbonyl Cyanide m-Chlorophenyl Hydrazone affects the localization of PRKN protein] (PMID 22872702)
- Acetylcysteine inhibits the reaction [Paraquat results in increased expression of PRKN mRNA] (PMID 31368586)
- Acetylcysteine inhibits the reaction [Asbestos, Amosite results in increased expression of PRL2C2 mRNA] (PMID 9006111)
- Acetylcysteine inhibits the reaction [Asbestos, Crocidolite results in increased expression of PRL2C2 mRNA] (PMID 9006111)
- Acetylcysteine inhibits the reaction [Asbestos, Serpentine results in increased expression of PRL2C2 mRNA] (PMID 9006111)
- Acetylcysteine inhibits the reaction [Paraquat results in decreased methylation of PSMD1 mRNA] (PMID 34425375)
- Acetylcysteine inhibits the reaction [Cadmium Chloride results in increased degradation of and results in decreased expression of PTEN protein] (PMID 24449419)
- Acetylcysteine inhibits the reaction [Cadmium results in increased degradation of and results in decreased expression of PTEN protein] (PMID 24449419)
- Acetylcysteine inhibits the reaction [1,3-dichloro-2-propanol results in increased expression of PTGS2 protein] (PMID 29248572)
- Acetylcysteine inhibits the reaction [benzanthrone results in increased expression of PTGS2 protein] (PMID 28495615)
- Acetylcysteine inhibits the reaction [[Cadmium Chloride results in increased expression of PTGS2 mRNA] which results in increased abundance of Dinoprostone] (PMID 16777358)
- Acetylcysteine inhibits the reaction [Cadmium results in increased expression of PTGS2 mRNA] (PMID 16777358)
- Acetylcysteine inhibits the reaction [Cadmium results in increased expression of PTGS2 protein] (PMID 16777358)
- Acetylcysteine inhibits the reaction [cadmium sulfate results in increased expression of PTGS2] (PMID 14687664)
- Acetylcysteine inhibits the reaction [Drugs, Chinese Herbal inhibits the reaction [lipopolysaccharide, E coli O55-B5 results in increased expression of PTGS2 protein]] (PMID 19642688)
- Acetylcysteine inhibits the reaction [Endosulfan results in increased expression of PTGS2 mRNA] (PMID 25199686)
- Acetylcysteine inhibits the reaction [Endosulfan results in increased expression of PTGS2 protein] (PMID 25199686)
- Acetylcysteine inhibits the reaction [Humic Substances results in increased expression of PTGS2 mRNA] (PMID 24239652)
- Acetylcysteine inhibits the reaction [Humic Substances results in increased expression of PTGS2 protein] (PMID 24239652)
- Acetylcysteine inhibits the reaction [JP8 aviation fuel results in increased expression of PTGS2 mRNA] (PMID 19095747)
- Acetylcysteine inhibits the reaction [lipopolysaccharide, E coli O55-B5 results in increased expression of PTGS2 protein] (PMID 24337631)
- Acetylcysteine inhibits the reaction [Lipopolysaccharides results in increased expression of PTGS2 mRNA] (PMID 23268108)
- Acetylcysteine inhibits the reaction [Particulate Matter results in increased expression of PTGS2 mRNA] (PMID 28555929)
- Acetylcysteine inhibits the reaction [Sodium Chloride results in increased expression of PTGS2 protein] (PMID 16024921)
- Acetylcysteine promotes the reaction [3-methylquercetin inhibits the reaction [lipopolysaccharide, E coli O55-B5 results in increased expression of PTGS2 protein]] (PMID 24337631)
- Polymyxin B promotes the reaction [Acetylcysteine inhibits the reaction [Particulate Matter results in increased expression of PTGS2 mRNA]] (PMID 28555929)
- [(4-(((2-(3-fluoro-4-(trifluoromethyl)phenyl)-4-methyl-1,3-thiazol-5-yl)methyl)sulfanyl)-2-methylphenoxy)acetic acid co-treated with Acetylcysteine] inhibits the reaction [Acetaminophen results in increased expression of PYCARD protein] (PMID 39617257)
- [Acetylcysteine co-treated with baicalin] inhibits the reaction [Cadmium Chloride results in increased expression of PYCARD protein] (PMID 38241915)
- Acetylcysteine inhibits the reaction [Acetaminophen results in increased expression of PYCARD protein] (PMID 39617257)
- Acetylcysteine inhibits the reaction [sodium arsenite results in increased expression of PYCARD protein] (PMID 37295304)
- Acetylcysteine inhibits the reaction [Resveratrol affects the localization of RAC2 protein] (PMID 37482209)
- Acetylcysteine inhibits the reaction [bisphenol A results in increased expression of RACK1 mRNA] (PMID 36315628)
- Acetylcysteine inhibits the reaction [NSC 680410 results in decreased expression of RAF1 protein] (PMID 16481037)
- Acetylcysteine inhibits the reaction [3,4,5,3',4'-pentachlorobiphenyl results in increased expression of RELA mRNA] (PMID 37598416)
- Acetylcysteine inhibits the reaction [3,4,5,3',4'-pentachlorobiphenyl results in increased expression of RELA protein] (PMID 37598416)
- Acetylcysteine inhibits the reaction [Acetaminophen results in increased phosphorylation of RELA protein] (PMID 39617257)
- Acetylcysteine inhibits the reaction [bisphenol A results in increased phosphorylation of RELA protein] (PMID 39260547)
- Acetylcysteine inhibits the reaction [endotoxin, Escherichia coli affects the localization of and results in increased activity of RELA protein] (PMID 23755222)
- Acetylcysteine inhibits the reaction [JP8 aviation fuel results in increased activity of RELA protein] (PMID 19095747)
- Acetylcysteine inhibits the reaction [lipopolysaccharide, E coli O55-B5 results in increased expression of RELA mRNA] (PMID 37369159)
- Acetylcysteine inhibits the reaction [lipopolysaccharide, E coli O55-B5 results in increased expression of RELA protein] (PMID 37369159)
- Acetylcysteine inhibits the reaction [Lipopolysaccharides results in increased phosphorylation of RELA protein] (PMID 36343683)
- Acetylcysteine inhibits the reaction [Particulate Matter results in increased phosphorylation of RELA protein] (PMID 29329563)
- Acetylcysteine inhibits the reaction [[Potassium Dichromate results in increased abundance of chromium hexavalent ion] which results in increased phosphorylation of RELA protein] (PMID 36880428)
- Acetylcysteine inhibits the reaction [TNF protein results in increased phosphorylation of RELA protein] (PMID 19608869)
- Acetylcysteine promotes the reaction [Particulate Matter results in decreased phosphorylation of RELA protein] (PMID 36786954)
- Acetylcysteine inhibits the reaction [Drugs, Chinese Herbal inhibits the reaction [lipopolysaccharide, E coli O55-B5 results in increased expression of RELB protein]] (PMID 19642688)
- Acetylcysteine affects the reaction [Benzo(a)pyrene affects the expression of RIPK1 protein] (PMID 35777681)
- Acetylcysteine inhibits the reaction [tricalcium phosphate results in increased phosphorylation of RIPK1 protein] (PMID 37678662)
- [Acetylcysteine results in decreased abundance of Reactive Oxygen Species] inhibits the reaction [Lipopolysaccharides promotes the reaction [Polystyrenes results in increased expression of RIPK1 mRNA]] (PMID 35833596)
- [Acetylcysteine results in decreased abundance of Reactive Oxygen Species] inhibits the reaction [Lipopolysaccharides promotes the reaction [Polystyrenes results in increased expression of RIPK1 protein]] (PMID 35833596)
- [Acetylcysteine results in decreased abundance of Reactive Oxygen Species] inhibits the reaction [Polystyrenes promotes the reaction [Lipopolysaccharides results in increased expression of RIPK1 mRNA]] (PMID 35833596)
- [Acetylcysteine results in decreased abundance of Reactive Oxygen Species] inhibits the reaction [Polystyrenes promotes the reaction [Lipopolysaccharides results in increased expression of RIPK1 protein]] (PMID 35833596)
- Acetylcysteine affects the reaction [Benzo(a)pyrene affects the expression of RIPK3 protein] (PMID 35777681)
- Acetylcysteine inhibits the reaction [tricalcium phosphate results in increased phosphorylation of RIPK3 protein] (PMID 37678662)
- [Acetylcysteine results in decreased abundance of Reactive Oxygen Species] inhibits the reaction [Lipopolysaccharides promotes the reaction [Polystyrenes results in increased expression of RIPK3 mRNA]] (PMID 35833596)
- [Acetylcysteine results in decreased abundance of Reactive Oxygen Species] inhibits the reaction [Lipopolysaccharides promotes the reaction [Polystyrenes results in increased expression of RIPK3 protein]] (PMID 35833596)
- [Acetylcysteine results in decreased abundance of Reactive Oxygen Species] inhibits the reaction [Polystyrenes promotes the reaction [Lipopolysaccharides results in increased expression of RIPK3 mRNA]] (PMID 35833596)
- [Acetylcysteine results in decreased abundance of Reactive Oxygen Species] inhibits the reaction [Polystyrenes promotes the reaction [Lipopolysaccharides results in increased expression of RIPK3 protein]] (PMID 35833596)
- Acetylcysteine inhibits the reaction [arsenite results in increased phosphorylation of and results in increased activity of RPS6KB1 protein] (PMID 14516795)
- Acetylcysteine inhibits the reaction [Cadmium Chloride results in increased phosphorylation of RPS6KB1 protein] (PMID 24299490)
- Acetylcysteine inhibits the reaction [Chromium results in decreased phosphorylation of RPS6KB1 protein] (PMID 18569013)
- Acetylcysteine inhibits the reaction [Zearalenone results in decreased phosphorylation of RPS6KB1 protein] (PMID 31982503)
- Acetylcysteine inhibits the reaction [Paraquat results in increased methylation of SEC31A mRNA] (PMID 34425375)
- Acetylcysteine inhibits the reaction [Drugs, Chinese Herbal inhibits the reaction [lipopolysaccharide, E coli O55-B5 results in increased expression of SELE protein]] (PMID 19642688)
- Acetylcysteine affects the reaction [Particulate Matter affects the expression of SFTPA1 protein] (PMID 31449845)
- Acetylcysteine inhibits the reaction [[Air Pollutants, Occupational results in increased abundance of Particulate Matter] which results in decreased expression of SFTPB protein] (PMID 27208422)
- Acetylcysteine inhibits the reaction [Particulate Matter results in decreased expression of SFTPB protein] (PMID 27208422)
- Acetylcysteine inhibits the reaction [[Air Pollutants, Occupational results in increased abundance of Particulate Matter] which results in decreased expression of SFTPC protein] (PMID 27208422)
- Acetylcysteine inhibits the reaction [Particulate Matter results in decreased expression of SFTPC protein] (PMID 27208422)
- Acetylcysteine inhibits the reaction [SHC1 protein results in increased expression of VIM protein] (PMID 32659284)
- Acetylcysteine inhibits the reaction [bisphenol A results in decreased expression of SIRT1 protein] (PMID 39260547)
- Acetylcysteine affects the reaction [SLC1A1 protein affects the transport of Zinc] (PMID 22575539)
- Acetylcysteine inhibits the reaction [1-Methyl-4-phenyl-1,2,3,6-tetrahydropyridine affects the localization of SLC1A1 protein] (PMID 18093171)
- Acetylcysteine inhibits the reaction [1-Methyl-4-phenyl-1,2,3,6-tetrahydropyridine affects the metabolism of SLC1A1 protein] (PMID 18093171)
- Acetylcysteine inhibits the reaction [arsenite results in increased expression of SLC38A2 mRNA] (PMID 22215663)
- Acetylcysteine inhibits the reaction [Cadmium results in increased expression of SLC40A1 mRNA] (PMID 20090884)
- Acetylcysteine inhibits the reaction [[nickel chloride results in increased abundance of Nickel] which results in increased phosphorylation of SMAD2 protein] (PMID 38488660)
- Acetylcysteine inhibits the reaction [[nickel chloride results in increased abundance of Nickel] which results in increased phosphorylation of SMAD3 protein] (PMID 38488660)
- Acetylcysteine affects the reaction [mono-(2-ethylhexyl)phthalate affects the activity of SOD1 protein] (PMID 23077170)
- [Acetylcysteine co-treated with Thapsigargin] results in decreased expression of SOD1 mRNA (PMID 32578922)
- Acetylcysteine inhibits the reaction [Cadmium Chloride results in decreased activity of SOD1 protein] (PMID 24299490)
- Acetylcysteine inhibits the reaction [Cadmium results in increased expression of SOD1 protein] (PMID 29111403)
- Acetylcysteine inhibits the reaction [[cupric chloride results in increased abundance of Copper] inhibits the reaction [[lead acetate results in increased abundance of Lead] which results in increased activity of SOD1 protein]] (PMID 40010429)
- Acetylcysteine inhibits the reaction [Diethylhexyl Phthalate results in decreased activity of SOD1 protein] (PMID 22155089)
- Acetylcysteine inhibits the reaction [Diethylhexyl Phthalate results in decreased expression of SOD1 mRNA] (PMID 22155089)
- Acetylcysteine inhibits the reaction [Hydrogen Peroxide results in decreased activity of SOD1 protein] (PMID 35112789)
- Acetylcysteine inhibits the reaction [[lead acetate results in increased abundance of Lead] inhibits the reaction [[cupric chloride results in increased abundance of Copper] which results in increased activity of SOD1 protein]] (PMID 40010429)
- Acetylcysteine inhibits the reaction [mono-(2-ethylhexyl)phthalate results in decreased expression of SOD1 protein] (PMID 23077170)
- Acetylcysteine inhibits the reaction [mono-(2-ethylhexyl)phthalate results in increased expression of SOD1 protein] (PMID 37692514)
- Acetylcysteine inhibits the reaction [perfluorooctanoic acid results in increased expression of SOD1 mRNA] (PMID 32578922)
- Acetylcysteine inhibits the reaction [Silicon Dioxide results in decreased expression of SOD1 mRNA] (PMID 39362619)
- Acetylcysteine inhibits the reaction [Silicon Dioxide results in decreased expression of SOD1 protein] (PMID 39362619)
- Acetylcysteine inhibits the reaction [Cadmium results in increased expression of SOD2 protein] (PMID 29111403, 31521246)
- Acetylcysteine inhibits the reaction [[cupric chloride results in increased abundance of Copper] inhibits the reaction [[lead acetate results in increased abundance of Lead] which results in increased activity of SOD2 protein]] (PMID 40010429)
- Acetylcysteine inhibits the reaction [Cyclosporine results in decreased expression of SOD2 protein] (PMID 23765110)
- Acetylcysteine inhibits the reaction [[lead acetate results in increased abundance of Lead] inhibits the reaction [[cupric chloride results in increased abundance of Copper] which results in increased activity of SOD2 protein]] (PMID 40010429)
- Acetylcysteine inhibits the reaction [Sodium Chloride results in increased expression of SOD2 protein] (PMID 22718889)
- Acetylcysteine inhibits the reaction [Streptozocin results in decreased expression of SOD2 protein] (PMID 28499986)
- Acetylcysteine promotes the reaction [Oxygen results in increased expression of SOD2 mRNA] (PMID 17010595)
- Acetylcysteine promotes the reaction [Oxygen results in increased expression of SOD2 protein] (PMID 17010595)
- [Acetylcysteine results in increased expression of SOD2 protein] which results in decreased abundance of Reactive Oxygen Species (PMID 17010595)
- Acetylcysteine inhibits the reaction [Diclofenac results in increased secretion of SORD protein] (PMID 12763371)
- Acetylcysteine inhibits the reaction [[Aluminum Chloride results in increased abundance of Aluminum] which results in decreased expression of SQSTM1 mRNA] (PMID 34547296)
- Acetylcysteine inhibits the reaction [Arsenic Trioxide results in decreased expression of SQSTM1 protein] (PMID 33462182)
- Acetylcysteine inhibits the reaction [Cadmium results in increased ubiquitination of SQSTM1 protein] (PMID 31521246)
- Acetylcysteine inhibits the reaction [chromium hexavalent ion results in decreased expression of SQSTM1 protein] (PMID 36739042)
- Acetylcysteine inhibits the reaction [cupric chloride results in increased expression of SQSTM1 protein] (PMID 32512069)
- Acetylcysteine inhibits the reaction [tricalcium phosphate results in decreased expression of SQSTM1 protein] (PMID 37678662)
- [Acetylcysteine affects the abundance of Reactive Oxygen Species] inhibits the reaction [Cadmium Chloride results in increased expression of SRXN1 mRNA] (PMID 22003191)
- [Acetylcysteine affects the abundance of Reactive Oxygen Species] inhibits the reaction [Copper Sulfate results in increased expression of SRXN1 mRNA] (PMID 22003191)
- [Acetylcysteine affects the abundance of Reactive Oxygen Species] inhibits the reaction [diethyl maleate results in increased expression of SRXN1 mRNA] (PMID 22003191)
- [Acetylcysteine affects the abundance of Reactive Oxygen Species] inhibits the reaction [Methyl Methanesulfonate results in increased expression of SRXN1 mRNA] (PMID 22003191)
- [Acetylcysteine affects the abundance of Reactive Oxygen Species] inhibits the reaction [sodium arsenite results in increased expression of SRXN1 mRNA] (PMID 22003191)
- Acetylcysteine inhibits the reaction [mono-(2-ethylhexyl)phthalate results in increased expression of STAR protein] (PMID 30648648)
- Acetylcysteine inhibits the reaction [Polystyrenes analog results in decreased expression of STAR mRNA] (PMID 36709824)
- Acetylcysteine inhibits the reaction [Polystyrenes analog results in decreased expression of STAR protein] (PMID 36709824)
- Acetylcysteine inhibits the reaction [27-hydroxycholesterol results in increased phosphorylation of STAT3 protein] (PMID 28739487)
- Acetylcysteine inhibits the reaction [Cadmium Chloride results in increased expression of STAT3 mRNA] (PMID 23948867)
- Acetylcysteine inhibits the reaction [NSC 680410 results in decreased phosphorylation of STAT3 protein] (PMID 16481037)
- Acetylcysteine inhibits the reaction [Paraquat results in increased methylation of STAT3 mRNA] (PMID 34425375)
- Acetylcysteine inhibits the reaction [Particulate Matter results in increased phosphorylation of STAT3 protein] (PMID 29329563)
- Acetylcysteine inhibits the reaction [Streptozocin results in decreased expression of SYP protein] (PMID 28499986)
- Acetylcysteine inhibits the reaction [TALDO1 gene mutant form results in decreased abundance of Glutathione] (PMID 19436114)
- Acetylcysteine inhibits the reaction [TALDO1 gene mutant form results in decreased abundance of NADP] (PMID 19436114)
- Acetylcysteine inhibits the reaction [TALDO1 gene mutant form results in decreased abundance of Nitric Oxide] (PMID 19436114)
- Acetylcysteine inhibits the reaction [Arsenic Trioxide results in decreased activity of TERT protein] (PMID 18336854)
- Acetylcysteine inhibits the reaction [monomethylarsonous acid results in decreased activity of TERT protein] (PMID 18336854)
- Acetylcysteine inhibits the reaction [[Vehicle Emissions results in increased abundance of Particulate Matter] which results in increased expression of TET1 protein] (PMID 31551408)
- [Acetylcysteine co-treated with baicalin] inhibits the reaction [Cadmium Chloride results in decreased expression of TFAM protein] (PMID 38241915)
- Acetylcysteine inhibits the reaction [Arsenic Trioxide affects the localization of TFEB protein] (PMID 33462182)
- Acetylcysteine inhibits the reaction [Zinc deficiency results in increased expression of TFRC protein] (PMID 18073202)
- [Acetylcysteine co-treated with baicalin] inhibits the reaction [Cadmium Chloride results in increased expression of TGFB1 protein] (PMID 38241915)
- Acetylcysteine inhibits the reaction [[nickel chloride results in increased abundance of Nickel] which results in increased expression of TGFB1 protein] (PMID 38488660)
- Acetylcysteine inhibits the reaction [Paraquat results in increased expression of TGFB1 mRNA] (PMID 21765237)
- Acetylcysteine inhibits the reaction [titanium dioxide results in increased expression of TGFB1 mRNA] (PMID 25406100)
- Acetylcysteine inhibits the reaction [3,4,5,3',4'-pentachlorobiphenyl results in decreased expression of TJP1 mRNA] (PMID 37598416)
- Acetylcysteine inhibits the reaction [3,4,5,3',4'-pentachlorobiphenyl results in decreased expression of TJP1 protein] (PMID 37598416)
- Acetylcysteine inhibits the reaction [bisphenol A results in decreased expression of TJP1 mRNA] (PMID 33485121)
- Acetylcysteine inhibits the reaction [Glucose results in decreased expression of TJP1 protein] (PMID 27783111)
- Acetylcysteine inhibits the reaction [Glucose results in decreased expression of TJP2 protein] (PMID 27783111)
- Acetylcysteine inhibits the reaction [4-hydroxy-2-nonenal inhibits the reaction [Lipopolysaccharides promotes the reaction [TLR4 protein binds to TLR4 protein]]] (PMID 19627980)
- Acetylcysteine inhibits the reaction [4-hydroxy-2-nonenal inhibits the reaction [Lipopolysaccharides results in increased activity of TLR4 protein]] (PMID 19627980)
- Acetylcysteine inhibits the reaction [benzanthrone results in increased expression of TLR4 protein] (PMID 28495615)
- Acetylcysteine inhibits the reaction [bisphenol A results in increased expression of TLR4 protein] (PMID 39260547)
- Acetylcysteine inhibits the reaction [lipopolysaccharide, E coli O55-B5 results in increased expression of TLR4 mRNA] (PMID 37369159)
- [Acetylcysteine co-treated with raubasine] results in increased secretion of TNF protein (PMID 38064316)
- Acetylcysteine inhibits the reaction [2-chloroethyl ethyl sulfide results in increased expression of TNF mRNA] (PMID 32142722)
- Acetylcysteine inhibits the reaction [3,4,5,3',4'-pentachlorobiphenyl results in increased expression of TNF mRNA] (PMID 37598416)
- Acetylcysteine inhibits the reaction [3,4,5,3',4'-pentachlorobiphenyl results in increased expression of TNF protein] (PMID 37598416)
